Organism: Homo sapiens

Regulation collected from pathway and interaction resources:
Binding partners, no direction known: SMAD9 [HPRD, SPIKE; PMID 15231748, 16189514]

Intercellular roles and location: intracellular

Target: ZNF557
Identifier: Q8N988
Protein name: Zinc finger protein 557